Equation: a flavonol 3-O-beta-D-glucoside + malonyl-CoA = a flavonol 3-O-(6-O-malonyl-beta-D-glucoside) + CoA
Left side:
- a flavonol 3-O-beta-D-glucoside [flavonol 3-O-β-D-glucoside]: CHEBI:16816; formula C21H11O8R9, charge 0; SMILES *c1c(*)c(*)c(-c2oc3c(*)c(*)c(*)c(*)c3c(=O)c2O[C@@H]2O[C@H](CO)[C@@H](O)[C@H](O)[C@H]2O)c(*)c1*
- malonyl-CoA [malonyl-CoA(5−)]: CHEBI:57384; formula C24H33N7O19P3S, charge -5; SMILES CC(C)(COP(=O)([O-])OP(=O)([O-])OC[C@H]1O[C@@H](n2cnc3c(N)ncnc32)[C@H](O)[C@@H]1OP(=O)([O-])[O-])[C@@H](O)C(=O)NCCC(=O)NCCSC(=O)CC(=O)[O-]
Right side:
- a flavonol 3-O-(6-O-malonyl-beta-D-glucoside) [flavonol 3-O-(6-O-malonyl-β-D-glucoside)(1−)]: CHEBI:58034; formula C24H12O11R9, charge -1; SMILES *c1c(*)c(*)c(-c2oc3c(*)c(*)c(*)c(*)c3c(=O)c2O[C@@H]2O[C@H](COC(=O)CC(=O)[O-])[C@@H](O)[C@H](O)[C@H]2O)c(*)c1*
- CoA [coenzyme A(4−)]: CHEBI:57287; formula C21H32N7O16P3S, charge -4; SMILES CC(C)(COP(=O)([O-])OP(=O)([O-])OC[C@H]1O[C@@H](n2cnc3c(N)ncnc32)[C@H](O)[C@@H]1OP(=O)([O-])[O-])[C@@H](O)C(=O)NCCC(=O)NCCS
Reaction SMILES (left to right): *C1=C(*)C(*)=C(C2=C(O[C@@H]3O[C@H](CO)[C@@H](O)[C@H](O)[C@H]3O)C(=O)C3=C(O2)/C(*)=C(*)\C(*)=C/3*)C(*)=C1*.CC(C)(COP(=O)([O-])OP(=O)([O-])OC[C@H]1O[C@@H](N2C=NC3=C2N=CN=C3N)[C@H](O)[C@@H]1OP(=O)([O-])[O-])[C@@H](O)C(=O)NCCC(=O)NCCSC(=O)CC(=O)[O-]>>*C1=C(*)C(*)=C(C2=C(O[C@@H]3O[C@H](COC(=O)CC(=O)[O-])[C@@H](O)[C@H](O)[C@H]3O)C(=O)C3=C(*)C(*)=C(*)C(*)=C3O2)C(*)=C1*.CC(C)(COP(=O)([O-])OP(=O)([O-])OC[C@H]1O[C@@H](N2C=NC3=C2N=CN=C3N)[C@H](O)[C@@H]1OP(=O)([O-])[O-])[C@@H](O)C(=O)NCCC(=O)NCCS
Status: approved, chemically balanced.
General form of 2 reaction(s):
- kaempferol 3-O-beta-D-glucoside + malonyl-CoA = kaempferol 3-O-(6-O-malonyl-beta-D-glucoside) + CoA (RHEA:67336)
- quercetin 3-O-beta-D-glucoside + malonyl-CoA = quercetin 3-O-(6-O-malonyl-beta-D-glucoside) + CoA (RHEA:67340)

Enzymes curated in Swiss-Prot (3 proteins, 3 organisms):
- Arabidopsis thaliana (Mouse-ear cress): PMAT1 (Q940Z5; physiological direction left-to-right; experimental; PMID:20626660)
- Bemisia tabaci (Sweetpotato whitefly) (Aleurodes tabaci): MAT1 (P0DUQ3; physiological direction left-to-right; experimental; PMID:33770502)
- Nicotiana tabacum (Common tobacco): mat1 (Q589Y0; physiological direction left-to-right; experimental; PMID:15860007)

Literature: PMID:6639051

Enzyme classification: EC 2.3.1.116, flavonol-3-O-beta-glucoside O-malonyltransferase
Gene Ontology function: GO:0047165 flavonol-3-O-beta-glucoside O-malonyltransferase activity
Cross-references: MetaCyc 2.3.1.116-RXN; KEGG R04356
Rhea entry RHEA:20085.
